# Isocitrate dehydrogenase 3 (NAD+) gamma isoform a (gene IDH3G, UniProt Q58D82, BMDBP01103)

Organism: Bos taurus
Type: enzyme
General function: Energy production and conversion

## Associated metabolites
NADH